A lipid-related gene of Homo sapiens (LIPID MAPS Proteome Database).

EC Number: 2.7.1.137
Catalytic Activity: ATP + 1-phosphatidyl-1D-myo-inositol = ADP + 1-phosphatidyl-1D-myo-inositol 3-phosphate.
Cofactor: Name=Mn(2+); Xref=ChEBI
Function: Catalytic subunit of the PI3K complex that mediates formation of phosphatidylinositol 3-phosphate which plays a key role in initiation and maturation of autophagosomes. Involved in the transport of lysosomal enzyme precursors to lysosomes. Required for the abcission step in cytokinesis. Required for transport from early to late endosomes. {ECO
Similarity: Belongs to the PI3/PI4-kinase family.
Similarity: Contains 1 C2 PI3K-type domain. {ECO
Similarity: Contains 1 PI3K/PI4K domain. {ECO
Similarity: Contains 1 PIK helical domain. {ECO
Subcellular Location: Midbody. Late endosome. Note=Localizes also to discrete punctae along the ciliary axoneme and to the base of the ciliary axoneme.
Subunit: Heterodimer. This subunit, part of a complex composed of regulatory and catalytic subunits, associates with regulatory subunit PIK3R4. Forms a complex with BECN1, PIK3R4 and either UVRAG and KIAA0226/Rubicon, or with ATG14. In this complex, presence of UVRAG and ATG14 are mutually exclusive. Part of a complex composed of PIK3R4 and PIK3CB (By similarity). Interacts with RAB7A in the presence of PIK3R4. Interacts with BECN1P1/BECN2. {ECO
Tissue Specificity: Ubiquitously expressed, with a highest expression in skeletal muscle.
KEGG pathways: Tuberculosis
GO function: 1-phosphatidylinositol-3-kinase activity (IMP); ATP binding (IEA); protein kinase activity (IEA)
GO process: autophagic vacuole assembly (IEA); cytokinesis (IMP); early endosome to late endosome transport (IMP); endosome organization (IEA); innate immune response (TAS); insulin receptor signaling pathway (TAS); phosphatidylinositol biosynthetic process (TAS); phosphatidylinositol-3-phosphate biosynthetic process (IMP); phosphatidylinositol-mediated signaling (IEA); phospholipid metabolic process (TAS); protein processing (IEA); regulation of protein secretion (IEA); response to leucine (IEA); small molecule metabolic process (TAS); toll-like receptor 9 signaling pathway (TAS); toll-like receptor signaling pathway (TAS)
GO component: axoneme (ISS); cytosol (TAS); late endosome (IDA); membrane (IDA); midbody (IDA); phagocytic vesicle (IEA); phosphatidylinositol 3-kinase complex (IBA)
Domains: Armadillo-type fold; C2 domain; Phosphatidylinositol 3-/4-kinase, catalytic domain; Phosphatidylinositol 3-kinase, C2 domain; Phosphatidylinositol 3-kinase, Vps34 type; Phosphatidylinositol 3/4-kinase, conserved site; Phosphatidylinositol Kinase; Phosphoinositide 3-kinase, accessory (PIK) domain; Protein kinase-like domain

Name of this entry: PIK3C3, phosphatidylinositol 3-kinase, catalytic subunit type 3 (Homo sapiens).